One subsystem of iNRG857_1313, a genome-scale metabolic model of Escherichia coli O83:H1 str. NRG 857C: 41 reactions and 39 genes.

reaction | equation | compartment | EC | gene rule | PMID
Acetylornithine deacetylase | N2-Acetyl-L-ornithine + H2O → Acetate + Ornithine | cytosol | 3.5.1.16, 3.5.1.14 | NRG857_19770 | -
Ornithine carbamoyltransferase | Carbamoyl phosphate + Ornithine ⇌ L-Citrulline + H+ + Phosphate | cytosol | 2.1.3.3 | NRG857_21635 | -
Argininosuccinate synthase | L-Aspartate + ATP + L-Citrulline → AMP + N(omega)-(L-Arginino)succinate + H+ + Diphosphate | cytosol | 6.3.4.5 | NRG857_15735 | -
Argininosuccinate lyase | N(omega)-(L-Arginino)succinate ⇌ L-Arginine + Fumarate | cytosol | 4.3.2.1 | NRG857_19785 | -
Arginine succinyltransferase | L-Arginine + Succinyl-CoA → Coenzyme A + H+ + N2-Succinyl-L-arginine | cytosol | 2.3.1.109 | NRG857_08755 | -
Succinylarginine dihydrolase | 2 H2O + 2 H+ + N2-Succinyl-L-arginine → CO2 + 2 Ammonium + N2-Succinyl-L-ornithine | cytosol | 3.5.3.23 | NRG857_08740 | -
Succinylornithine transaminase | 2-Oxoglutarate + N2-Succinyl-L-ornithine → L-Glutamate + N2-Succinyl-L-glutamate 5-semialdehyde | cytosol | 2.6.1.81 | NRG857_08760 | -
N-acetylglutamate synthase | Acetyl-CoA + L-Glutamate → N-Acetyl-L-glutamate + Coenzyme A + H+ | cytosol | 2.3.1.1 | NRG857_13920 | -
Acetylglutamate kinase | N-Acetyl-L-glutamate + ATP → N-Acetyl-L-glutamyl 5-phosphate + ADP | cytosol | 2.7.2.8 | NRG857_19780 | -
N-acetyl-g-glutamyl-phosphate reductase | N-Acetyl-L-glutamate 5-semialdehyde + Nicotinamide adenine dinucleotide phosphate + Phosphate ⇌ N-Acetyl-L-glutamyl 5-phosphate + H+ + Nicotinamide adenine dinucleotide phosphate - reduced | cytosol | 1.2.1.38 | argC | -
Acetylornithine transaminase | N2-Acetyl-L-ornithine + 2-Oxoglutarate ⇌ N-Acetyl-L-glutamate 5-semialdehyde + L-Glutamate | cytosol | 2.6.1.11 | NRG857_08760 or argD | -
N-acetylornithine deacetylase | N-Acetyl-L-glutamate 5-semialdehyde + H2O → Acetate + L-Glutamate 5-semialdehyde | cytosol | - | NRG857_19770 | -
L-glutamate 5-semialdehyde dehydratase (spontaneous) | L-Glutamate 5-semialdehyde → 1-Pyrroline-5-carboxylate + H2O + H+ | cytosol | - | none (spontaneous) | -
1-pyrroline-5-carboxylate dehydrogenase | 1-Pyrroline-5-carboxylate + 2 H2O + Nicotinamide adenine dinucleotide → L-Glutamate + H+ + Nicotinamide adenine dinucleotide - reduced | cytosol | 1.5.1.12, 1.2.1.88 | putA | -
Glutamate 5-kinase | ATP + L-Glutamate → ADP + L-Glutamate 5-phosphate | cytosol | 2.7.2.11 | NRG857_01315 | -
Glutamate-5-semialdehyde dehydrogenase | L-Glutamate 5-phosphate + H+ + Nicotinamide adenine dinucleotide phosphate - reduced → L-Glutamate 5-semialdehyde + Nicotinamide adenine dinucleotide phosphate + Phosphate | cytosol | 1.2.1.41 | proA | -
2-keto-4-methylthiobutyrate transamination | 2-keto-4-methylthiobutyrate + L-Glutamate → 2-Oxoglutarate + L-Methionine | cytosol | 2.6.1.57, 2.6.1.5 | NRG857_20250 | -
4-aminobutyrate transaminase | 4-Aminobutanoate + 2-Oxoglutarate → L-Glutamate + Succinic semialdehyde | cytosol | 2.6.1.19 | NRG857_13030 | -
Gamma-hydroxybutyrate dehydrogenase (NADH) | H+ + Nicotinamide adenine dinucleotide - reduced + Succinic semialdehyde ⇌ Gamma-hydroxybutyrate + Nicotinamide adenine dinucleotide | cytosol | 1.1.1.61 | NRG857_19350 | -
Succinate-semialdehyde dehydrogenase (NAD) | H2O + Nicotinamide adenine dinucleotide + Succinic semialdehyde → 2 H+ + Nicotinamide adenine dinucleotide - reduced + Succinate | cytosol | 1.2.1.16, 1.2.1.24 | NRG857_07530 | -
Succinate-semialdehyde dehydrogenase (NADP) | H2O + Nicotinamide adenine dinucleotide phosphate + Succinic semialdehyde → 2 H+ + Nicotinamide adenine dinucleotide phosphate - reduced + Succinate | cytosol | 1.2.1.79, 1.2.1.16 | gabD or NRG857_07530 | -
Putrescine Transaminase | 2-Oxoglutarate + Putrescine → 4-Aminobutanal + L-Glutamate | cytosol | 2.6.1.29, 2.6.1.82 | NRG857_15300 | -
Aminobutyraldehyde dehydrogenase | 4-Aminobutanal + H2O + Nicotinamide adenine dinucleotide → 4-Aminobutanoate + 2 H+ + Nicotinamide adenine dinucleotide - reduced | cytosol | 1.2.1.19, 1.2.1.3, 1.2.1.- | NRG857_07130 | -
Pyrroline-5-carboxylate reductase | 1-Pyrroline-5-carboxylate + 2 H+ + Nicotinamide adenine dinucleotide phosphate - reduced → Nicotinamide adenine dinucleotide phosphate + L-Proline | cytosol | 1.5.1.2 | NRG857_01800 | -
Proline dehydrogenase | Flavin adenine dinucleotide oxidized + L-Proline → 1-Pyrroline-5-carboxylate + Flavin adenine dinucleotide reduced + H+ | cytosol | 1.5.-.-, 1.5.99.8 | putA | -
Succinylglutamic semialdehyde dehydrogenase | H2O + Nicotinamide adenine dinucleotide + N2-Succinyl-L-glutamate 5-semialdehyde → 2 H+ + Nicotinamide adenine dinucleotide - reduced + N2-Succinyl-L-glutamate | cytosol | 1.2.1.71 | astD | -
Succinylglutamate desuccinylase | H2O + N2-Succinyl-L-glutamate → L-Glutamate + Succinate | cytosol | 3.5.1.96 | NRG857_08735 | -
Arginine decarboxylase | L-Arginine + H+ → Agmatine + CO2 | cytosol | 4.1.1.19 | NRG857_20650 | -
Agmatinase | Agmatine + H2O → Putrescine + Urea | cytosol | 3.5.3.11 | NRG857_14430 | -
Spermidine synthase | S-Adenosylmethioninamine + Putrescine → 5-Methylthioadenosine + H+ + Spermidine | cytosol | 2.5.1.16 | NRG857_00630 | -
Methylthioadenosine nucleosidase | 5-Methylthioadenosine + H2O → 5-Methylthio-D-ribose + Adenine | cytosol | 3.2.2.9, 3.2.2.16 | NRG857_00825 | -
Glutathionylspermidine synthetase | ATP + Reduced glutathione + Spermidine → ADP + Glutathionylspermidine + H+ + Phosphate | cytosol | 6.3.1.8, 6.3.1.9 | NRG857_14830 | -
Glutathionylspermidine amidase | Glutathionylspermidine + H2O → Reduced glutathione + Spermidine | cytosol | 3.5.1.-, 3.5.1.78 | NRG857_14830 | -
Spermidine acetyltransferase | Acetyl-CoA + Spermidine → N1-Acetylspermidine + Coenzyme A + H+ | cytosol | 2.3.1.57 | NRG857_07930 | -
Spermidine acetyltransferase (N8) | Acetyl-CoA + Spermidine → Coenzyme A + H+ + N8-Acetylspermidine | cytosol | 2.6.1.29, 2.3.1.57 | NRG857_07930 | -
Ornithine Decarboxylase | H+ + Ornithine → CO2 + Putrescine | cytosol | 4.1.1.17 | NRG857_14570 | -
Adenosylmethionine decarboxylase | S-Adenosyl-L-methionine + H+ → S-Adenosylmethioninamine + CO2 | cytosol | 4.1.1.50 | NRG857_00625 | -
Aminopropylcadaverine synthase | 1,5-Diaminopentane + S-Adenosylmethioninamine → 5-Methylthioadenosine + H+ + N-3-aminopropyl-1,5-diaminopentane | cytosol | 2.5.1.16 | NRG857_00630 | -
Arginine decarboxylase | L-Arginine + H+ → Agmatine + CO2 | periplasm | 4.1.1.19 | NRG857_14440 | -
Carbamoyl-phosphate synthase (glutamine-hydrolysing) | 2 ATP + L-Glutamine + H2O + Bicarbonate → 2 ADP + Carbamoyl phosphate + L-Glutamate + 2 H+ + Phosphate | cytosol | 6.3.5.5 | NRG857_00170 and carB | -
Aminopeptidase (pro-gly) | H2O + L-Prolinylglycine → Glycine + L-Proline | cytosol | - | NRG857_21665 or NRG857_01290 or NRG857_12555 or pepN | -

Genes: NRG857_13030, NRG857_07130, NRG857_19780, NRG857_13920, NRG857_19770, NRG857_08760, argD, NRG857_14430, argC, NRG857_00625, NRG857_08755, NRG857_20650, NRG857_14440, NRG857_19785, NRG857_15735, NRG857_00170, carB, NRG857_21665, NRG857_01290, NRG857_12555, pepN, NRG857_00630, proA, NRG857_19350, NRG857_01315, NRG857_14830, NRG857_00825, NRG857_21635, NRG857_14570, putA, NRG857_01800, NRG857_15300, NRG857_08735, astD, NRG857_07930, NRG857_07530, gabD, NRG857_08740, NRG857_20250

Subsystem: Arginine and Proline Metabolism